EC 2.1.1.185: 23S rRNA (guanosine(2251)-2'-O)-methyltransferase

Reaction catalysed:
- guanosine(2251) in 23S rRNA + S-adenosyl-L-methionine = 2'-O-methylguanosine(2251) in 23S rRNA + S-adenosyl-L-homocysteine + H(+)
Comments:
- The enzyme catalyzes the methylation of guanosine(2251), a modification conserved in the peptidyltransferase domain of 23S rRNA.
Class: Transferases (EC 2.-.-.-) > Transferring one-carbon groups (EC 2.1.-.-) > Methyltransferases (EC 2.1.1.-)
Rhea reactions: guanosine(2251) in 23S rRNA + S-adenosyl-L-methionine = 2'-O-methylguanosine(2251) in 23S rRNA + S-adenosyl-L-homocysteine + H(+) (RHEA:24140)

Swiss-Prot proteins (37 in 37 organisms):
- Acinetobacter baylyi (strain ATCC 33305 / BD413 / ADP1): rlmB (Q6FF50)
- Blochmanniella floridana: rlmB (Q7VQP0)
- Bordetella bronchiseptica (strain ATCC BAA-588 / NCTC 13252 / RB50) (Alcaligenes bronchisepticus): rlmB (Q7WKX5)
- Bordetella parapertussis (strain 12822 / ATCC BAA-587 / NCTC 13253): rlmB (Q7W7I7)
- Bordetella pertussis (strain Tohama I / ATCC BAA-589 / NCTC 13251): rlmB (Q7VTK4)
- Burkholderia sp: rlmB (Q9RED7)
- Chromobacterium violaceum (strain ATCC 12472 / DSM 30191 / JCM 1249 / CCUG 213 / NBRC 12614 / NCIMB 9131 / NCTC 9757 / MK): rlmB (Q7NYX3)
- Coxiella burnetii (strain RSA 493 / Nine Mile phase I): rlmB (Q83CW6)
- Escherichia coli (strain K12): rlmB (P63177)
- Escherichia coli O157:H7: rlmB (P63179)
- Escherichia coli O6:H1 (strain CFT073 / ATCC 700928 / UPEC): rlmB (P63178)
- Haemophilus ducreyi (strain 35000HP / ATCC 700724): rlmB (Q7VP36)
- Haemophilus influenzae (strain ATCC 51907 / DSM 11121 / KW20 / Rd): rlmB (P44906)
- Neisseria meningitidis serogroup A / serotype 4A (strain DSM 15465 / Z2491): rlmB (Q9JUU8)
- Neisseria meningitidis serogroup B (strain ATCC BAA-335 / MC58): rlmB (Q9JZR3)
- Nitrosomonas europaea (strain ATCC 19718 / CIP 103999 / KCTC 2705 / NBRC 14298): rlmB (Q82XD1)
- Pasteurella multocida (strain Pm70): rlmB (Q9CJP3)
- Pectobacterium atrosepticum (strain SCRI 1043 / ATCC BAA-672) (Erwinia carotovora subsp. atroseptica): rlmB (Q6D127)
- Photobacterium profundum (strain SS9): rlmB (Q6LM40)
- Photorhabdus laumondii subsp. laumondii (strain DSM 15139 / CIP 105565 / TT01) (Photorhabdus luminescens subsp. laumondii): rlmB (Q7MYU6)
- Pseudomonas aeruginosa (strain ATCC 15692 / DSM 22644 / CIP 104116 / JCM 14847 / LMG 12228 / 1C / PRS 101 / PAO1): rlmB (Q9HUM8)
- Pseudomonas putida (strain ATCC 47054 / DSM 6125 / CFBP 8728 / NCIMB 11950 / KT2440): rlmB (Q88DE7)
- Pseudomonas syringae pv. tomato (strain ATCC BAA-871 / DC3000): rlmB (Q87VK2)
- Ralstonia nicotianae (strain ATCC BAA-1114 / GMI1000) (Ralstonia solanacearum): rlmB (Q8Y016)
- Salmonella typhi: rlmB (Q8Z182)
- Salmonella typhimurium (strain LT2 / SGSC1412 / ATCC 700720): rlmB (Q8ZKA2)
- Shewanella oneidensis (strain ATCC 700550 / JCM 31522 / CIP 106686 / LMG 19005 / NCIMB 14063 / MR-1): rlmB (Q8EAG8)
- Shigella flexneri: rlmB (P63180)
- Vibrio cholerae serotype O1 (strain ATCC 39315 / El Tor Inaba N16961): rlmB (Q9KNY2)
- Vibrio parahaemolyticus serotype O3:K6 (strain RIMD 2210633): rlmB (Q87L11)
- Vibrio vulnificus (strain CMCP6): rlmB (Q8DCT8)
- Vibrio vulnificus (strain YJ016): rlmB (Q7MH13)
- Xanthomonas campestris pv. campestris (strain ATCC 33913 / DSM 3586 / NCPPB 528 / LMG 568 / P 25): rlmB (Q8PAG5)
- Xanthomonas citri pv. citri (strain 306): rlmB (Q8PM64)
- Xylella fastidiosa (strain 9a5c): rlmB (Q9PC00)
- Xylella fastidiosa (strain Temecula1 / ATCC 700964): rlmB (Q87D65)
- Yersinia pestis: rlmB (Q8ZIV4)
